Organism: Parvibaculum lavamentivorans (strain DS-1 / DSM 13023 / NCIMB 13966)

Sub-pathway: malonyl-CoA from acetyl-CoA
Step 1 of 1: Acetyl-coenzyme A carboxylase carboxyl transferase subunit alpha, gene accA (Plav_1724), UniProt A7HTW0, EC 2.1.3.15
  N(6)-carboxybiotinyl-L-lysyl-[protein] + acetyl-CoA = N(6)-biotinyl-L-lysyl-[protein] + malonyl-CoA [RHEA:54728]
  Location: Cytoplasm
  Function: Component of the acetyl coenzyme A carboxylase (ACC) complex. First, biotin carboxylase catalyzes the carboxylation of biotin on its carrier protein (BCCP) and then the CO(2) group is transferred by the carboxyltransferase to acetyl-CoA to form malonyl-CoA.
  Evidence for the pathway: by sequence model

Pathway: malonyl-CoA biosynthesis (lipid metabolism) in Parvibaculum lavamentivorans (strain DS-1 / DSM 13023 / NCIMB 13966).
